Target: GSTCD
Organism: Homo sapiens
Identifier: Q8NEC7
Protein name: Glutathione S-transferase C-terminal domain-containing protein

Regulation collected from pathway and interaction resources:
1. AR (Androgen receptor) regulates transcription of GSTCD [HTRIdb; PMID 20610535]
2. E2F4 (Transcription factor E2F4) regulates transcription of GSTCD [HTRIdb, JASPAR, PAZAR, DoRothEA confidence C; PMID 17531812]
3. FOXP3 (Forkhead box protein P3) regulates transcription of GSTCD [HTRIdb; PMID 20554955]

Intercellular roles and location: intracellular